Pathway figure: Anti-neuroinflammatory effects of Cleistocalyx nervosum var. paniala berry-seed extract in BV-2 microglial cells via inhibition of MAPKs/NFKB signaling pathway
Paper: Anti-neuroinflammatory effects of Cleistocalyx nervosum var. paniala berry-seed extract in BV-2 microglial cells via inhibition of MAPKs/NF-κB signaling pathway. Sakawrat Janpaijit, et al. Heliyon. 2022 Nov;8(11):e11869. PMC9712567, F7
Candidate Homo sapiens genes, from OCR of the figure and alias matching: IRF6, TLR4, MAPK3, CRK, MAPK14, MAPK1, AIMP2, GRAP2, AHSA1, POLDIP2, MAPK11, MAPK12, MAPK13, MAPK8, MAPK9, MAPK10, NFKB1, TNF, IL1A, IL1B, IL6, NOS1, NOS2, NOS3

Caption: The proposed underlying mechanisms of CNSE in response to lipopolysaccharide in BV-2 mouse microglial cells (Created by BioRender.com).
